ST3GAL5 (Homo sapiens): relations recorded in KEGG
Pathway Commons derived these pairs by rule from the database's reactions. Any PMIDs belong to those reactions, and may not test the pair.

ST3GAL5 catalyses a step that follows the step catalysed by ADPRM; ENTPD3; GLA.
ST3GAL5 catalyses a step that precedes the step catalysed by GLA.